# Osmolarity sensor protein envZ (envZ, b3404, UniProt P0AEJ4)

Organism: Escherichia coli K-12 MG1655
EC: 2.7.13.3
Location: Cell inner membrane; Multi-pass membrane protein
General function: Signal transduction mechanisms
Specific function: Member of the two-component regulatory system envZ/ompR involved in the regulation of osmoregulation (genes ompF and ompC). EnvZ functions as a membrane-associated protein kinase that phosphorylates ompR in response to environmental signals

## Metabolites
Adenosine triphosphate; ADP

## Gene Ontology
Component: cell part; integral to membrane; intrinsic to membrane; membrane; membrane part
Function: adenyl nucleotide binding; adenyl ribonucleotide binding; ATP binding; binding; catalytic activity; kinase activity; molecular transducer activity; nucleoside binding; protein histidine kinase activity; protein kinase activity; purine nucleoside binding; signal transducer activity; transferase activity; transferase activity, transferring phosphorus-containing groups; two-component sensor activity
Process: biological regulation; cellular metabolic process; metabolic process; peptidyl-histidine phosphorylation; phosphate metabolic process; phosphorus metabolic process; phosphorylation; protein amino acid phosphorylation; regulation of biological process; regulation of cellular process; signal transduction

## References
PMID 9278503, PMID 12691749, PMID 2997120, PMID 15919996, PMID 2824492, PMID 16738553, PMID 2277041, PMID 15357641, PMID 17635923, PMID 6292200, PMID 8132603, PMID 9817206, PMID 1323560, PMID 10426948